Data on one enzyme class from the literature (BRENDA)

Natural substrates and products:
- (S)-8-oxocitronellyl enol -> (+)-cis,trans-nepetalactol; Nepeta racemosa [Lichman 2019b]
- 8-oxocitronellyl enol -> (+)-cis,trans-nepetalactol; Nepeta racemosa [Lichman 2019a, Lichman 2019b]

Substrates and products:
- NEPS3 interactions with the reactive intermediate appear to be controlled by oxyanion interaction with Ser154; Nepeta racemosa [Lichman 2019a]
- (S)-8-oxocitronellyl enol -> (+)-cis,trans-nepetalactol; Nepeta racemosa [Lichman 2019a]

Cofactors:
- NAD+; Nepeta racemosa [Lichman 2019b]

Metals and ions:
- Na+ (0.1 M NaCl used in assay conditions); Nepeta racemosa [Lichman 2019b]

Function:
- physiological function (isoforms Neps1 and Neps2 catalyze the stereoselective cyclisation of reactive intermediate (S)-8-oxocitronellyl enol into nepetalactol. Subsequent oxidation of nepetalactol by NEPS1 provides nepetalactone, metabolites known for both insect-repellent activity and euphoric effect in cats); Nepeta racemosa [Lichman 2019b]

Source tissue:
- leaf; Nepeta racemosa [Lichman 2019b]
- trichome (glandular trichome); Nepeta racemosa [Lichman 2019b]

Variants:
- K171M (isoform Neps1, loss of activity); Nepeta racemosa [Lichman 2019b]
- L156S (isoform Neps1, loss of activity); Nepeta racemosa [Lichman 2019b]
- N125A (isoform Neps1, partial loss of activity); Nepeta racemosa [Lichman 2019b]
- P155S (isoform Neps1, partial loss of activity); Nepeta racemosa [Lichman 2019b]
- S198M (isoform Neps1, loss of activity); Nepeta racemosa [Lichman 2019b]
- T152N (isoform Neps1, loss of activity); Nepeta racemosa [Lichman 2019b]
- T153A (isoform Neps1, activity similar to wild-type); Nepeta racemosa [Lichman 2019b]
- T154G (isoform Neps1, improved activity); Nepeta racemosa [Lichman 2019b]
- T202A (isoform Neps1, loss of activity); Nepeta racemosa [Lichman 2019b]
- V199A (isoform Neps1, activity similar to wild-type); Nepeta racemosa [Lichman 2019b]
- Y167F (isoform Neps1, loss of activity); Nepeta racemosa [Lichman 2019b]

Cloning:
- expressed in Escherichia coli BL21 cells; Nepeta racemosa [Lichman 2019b]

Purification:
- Ni-NTA agarose column chromatography, HisTrap column chromatography and Superdex 200 gel filtration; Nepeta racemosa [Lichman 2019b]

Enzyme: EC 5.5.1.34: (+)-cis,trans-nepetalactol synthase.
MetaCyc pathways: nepetalactone biosynthesis; secologanin and strictosidine biosynthesis
Protein:
- NEPS1 (A0A3Q8GL18), NEPS2 (A0A3Q8GYY4); Nepeta racemosa [Lichman 2019a]
- NEPS1 (A0A3Q8GL18), NEPS2 (A0A3Q8GYY4) (NEPS1 (A0A3Q8GL18): catmint; NEPS2 (A0A3Q8GYY4): catmint); Nepeta racemosa [Lichman 2019b]
Names used:
- nepetalactol-related SDR 1; Nepeta racemosa [Lichman 2019b]
- nepetalactol-related SDR 3; Nepeta racemosa [Lichman 2019a]
- nepetalactol-related short-chain dehydrogenase/reductase 1; Nepeta racemosa [Lichman 2019b]
- nepetalactol-related short-chain dehydrogenase/reductase 2; Nepeta racemosa [Lichman 2019b]
- nepetalactol-related short-chain-dehydrogenase/reductase; Nepeta racemosa [Lichman 2019a]
- NEPS1; Nepeta racemosa [Lichman 2019a, Lichman 2019b]
- NEPS2; Nepeta racemosa [Lichman 2019a, Lichman 2019b]
- NEPS3; Nepeta racemosa [Lichman 2019a]

References:
[Lichman 2019a] Lichman, B.; O'Connor, S.; Kries, H. Biocatalytic strategies towards [4+2] cycloadditions (2019), Chemistry, 25, 6864-6877 .
[Lichman 2019b] Lichman, B.R.; Kamileen, M.O.; Titchiner, G.R.; Saalbach, G.; Stevenson, C.E.M.; Lawson, D.M.; O'Connor, S.E. Uncoupled activation and cyclization in catmint reductive terpenoid biosynthesis (2019), Nat. Chem. Biol., 15, 71-79 .